POLR3A (RNA polymerase III subunit A)
Homo sapiens, OmniPath curated transcription factor targets

Targets, with the resources that list them (93):
- ACAP1 (ArfGAP with coiled-coil, ankyrin repeat and PH domains 1): ENCODE-distal
- ACTRT3 (actin related protein T3): ENCODE-proximal
- AGBL5 (AGBL carboxypeptidase 5): ENCODE-proximal
- ALOXE3 (arachidonate epidermal lipoxygenase 3): ENCODE-proximal
- ANG (angiogenin): ENCODE-proximal
- APH1A (aph-1A gamma-secretase subunit): ENCODE-distal
- B3GNT2 (UDP-GlcNAc:betaGal beta-1,3-N-acetylglucosaminyltransferase 2): ENCODE-proximal
- B4GAT1 (beta-1,4-glucuronyltransferase 1): ENCODE-proximal
- BCL2 (BCL2 apoptosis regulator): ENCODE-distal
- BORCS6 (BLOC-1 related complex subunit 6): ENCODE-proximal
- BRMS1 (BRMS1 transcriptional repressor and anoikis regulator): ENCODE-proximal
- CARD6 (caspase recruitment domain family member 6): ENCODE-distal
- CCDC107 (coiled-coil domain containing 107): ENCODE-proximal
- CCDC136 (coiled-coil domain containing 136): ENCODE-proximal
- CD79A (CD79a molecule): ENCODE-distal
- CD79B (CD79b molecule): ENCODE-distal
- CEACAM1 (CEA cell adhesion molecule 1): ENCODE-distal
- CFAP418 (cilia and flagella associated protein 418): ENCODE-proximal
- CGB2 (chorionic gonadotropin subunit beta 2): ENCODE-proximal
- CLEC17A (C-type lectin domain containing 17A): ENCODE-distal
- CNN2 (calponin 2): ENCODE-proximal
- CTSS (cathepsin S): ENCODE-distal
- DPP9 (dipeptidyl peptidase 9): ENCODE-proximal
- DUSP13A (dual specificity phosphatase 13A): ENCODE-distal
- DUSP13B (dual specificity phosphatase 13B): ENCODE-distal
- EBI3 (Epstein-Barr virus induced 3): ENCODE-distal
- FBXO31 (F-box protein 31): ENCODE-proximal
- FMC1 (formation of mitochondrial complex V assembly factor 1): ENCODE-proximal
- FNBP4 (formin binding protein 4): ENCODE-distal
- GPRC5C (G protein-coupled receptor class C group 5 member C): ENCODE-distal
- GSTA4 (glutathione S-transferase alpha 4): ENCODE-proximal
- H2AC17 (H2A clustered histone 17): ENCODE-proximal
- H2BC17 (H2B clustered histone 17): ENCODE-proximal
- H4C9 (H4 clustered histone 9): ENCODE-proximal
- HES7 (hes family bHLH transcription factor 7): ENCODE-proximal
- HMGN4 (high mobility group nucleosomal binding domain 4): ENCODE-proximal
- HNRNPR (heterogeneous nuclear ribonucleoprotein R): ENCODE-distal
- HSPA6 (heat shock protein family A (Hsp70) member 6): ENCODE-proximal
- HVCN1 (hydrogen voltage gated channel 1): ENCODE-distal
- IL40 (interleukin 40): ENCODE-distal
- ILF2 (interleukin enhancer binding factor 2): ENCODE-proximal
- IMP4 (IMP U3 small nucleolar ribonucleoprotein 4): ENCODE-proximal
- KDM5B (lysine demethylase 5B): ENCODE-distal
- KNL1 (kinetochore scaffold 1): ENCODE-proximal
- LASP1 (LIM and SH3 protein 1): ENCODE-proximal
- LTA4H (leukotriene A4 hydrolase): ENCODE-proximal
- LY86 (lymphocyte antigen 86): ENCODE-distal
- MCRIP2 (MAPK regulated corepressor interacting protein 2): ENCODE-proximal
- MDM4 (MDM4 regulator of p53): ENCODE-proximal
- MED16 (mediator complex subunit 16): ENCODE-proximal
- MPZL1 (myelin protein zero like 1): ENCODE-proximal
- MYNN (myoneurin): ENCODE-proximal
- NDUFS7 (NADH:ubiquinone oxidoreductase core subunit S7): ENCODE-proximal
- NOP53 (NOP53 ribosome biogenesis factor): ENCODE-distal
- NOTCH3 (notch receptor 3): ENCODE-distal
- NPR1 (natriuretic peptide receptor 1): ENCODE-proximal
- OPN1SW (opsin 1, short wave sensitive): ENCODE-proximal
- OR2B2 (olfactory receptor family 2 subfamily B member 2): ENCODE-proximal
- PCYOX1 (prenylcysteine oxidase 1): ENCODE-proximal
- PIK3R5 (phosphoinositide-3-kinase regulatory subunit 5): ENCODE-distal
- PLEKHG2 (pleckstrin homology and RhoGEF domain containing G2): ENCODE-proximal
- PLXDC1 (plexin domain containing 1): ENCODE-proximal
- POLG (DNA polymerase gamma, catalytic subunit): ENCODE-proximal
- POLR3E (RNA polymerase III subunit E): ENCODE-proximal
- PPP6R3 (protein phosphatase 6 regulatory subunit 3): ENCODE-proximal
- PRKACA (protein kinase cAMP-activated catalytic subunit alpha): ENCODE-distal
- PRMT5 (protein arginine methyltransferase 5): ENCODE-proximal
- PSMA3 (proteasome 20S subunit alpha 3): ENCODE-proximal
- PSMB3 (proteasome 20S subunit beta 3): ENCODE-proximal
- PTPN7 (protein tyrosine phosphatase non-receptor type 7): ENCODE-distal
- PTPRC (protein tyrosine phosphatase receptor type C): ENCODE-distal
- RAB11A (RAB11A, member RAS oncogene family): ENCODE-proximal
- RGS1 (regulator of G protein signaling 1): ENCODE-distal
- RGS13 (regulator of G protein signaling 13): ENCODE-distal
- RNASE4 (ribonuclease A family member 4): ENCODE-proximal
- RPS29 (ribosomal protein S29): ENCODE-proximal
- RS1 (retinoschisin 1): ENCODE-proximal
- SACM1L (SAC1 like phosphatidylinositide phosphatase): ENCODE-proximal
- SCAND3 (SCAN domain containing 3): ENCODE-proximal
- SHF (Src homology 2 domain containing F): ENCODE-proximal
- SIT1 (signaling threshold regulating transmembrane adaptor 1): ENCODE-proximal
- SLC13A3 (solute carrier family 13 member 3): ENCODE-distal
- SLC27A4 (solute carrier family 27 member 4): ENCODE-proximal
- SMARCC2 (SWI/SNF related BAF chromatin remodeling complex subunit C2): ENCODE-proximal
- SPI1 (Spi-1 proto-oncogene): ENCODE-distal
- TIA1 (TIA1 cytotoxic granule associated RNA binding protein): ENCODE-proximal
- TMEM259 (transmembrane protein 259): ENCODE-proximal
- TRIM41 (tripartite motif containing 41): ENCODE-proximal
- TRIM7 (tripartite motif containing 7): ENCODE-proximal
- UBC (ubiquitin C): ENCODE-proximal
- USP20 (ubiquitin specific peptidase 20): ENCODE-distal
- WBP4 (WW domain binding protein 4): ENCODE-proximal
- ZNF184 (zinc finger protein 184): ENCODE-proximal
